dimethyl sulfoxide reductase

Organism: Escherichia coli K-12

Subunits
Anaerobic dimethyl sulfoxide reductase chain A (dmsA, UniProt P18775), EC 1.8.5.3. Involved in dimethyl sulfoxide reductase activity. Terminal reductase during anaerobic growth on various sulfoxide and N-oxide compounds. Allows E.coli to grow anaerobically on Me(2)SO as respiratory oxidant.
Anaerobic dimethyl sulfoxide reductase chain B (dmsB, UniProt P18776). Involved in electron carrier activity. Electron transfer subunit of the terminal reductase during anaerobic growth on various sulfoxide and N-oxide compounds.
Anaerobic dimethyl sulfoxide reductase chain C (dmsC, UniProt P18777). Involved in anaerobic electron transport chain. Terminal reductase during anaerobic growth on various sulfoxide and N-oxide compounds. DmsC anchors the dmsAB dimer to the membrane and stabilizes it.

Transport
Menaquinol 8 [Inner Membrane] + Dimethyl sulfoxide [Periplasmic Space] + 2 Hydrogen Ion [Periplasmic Space] + 2 Electron [Inner Membrane] => menaquinone-8 [Inner Membrane] + Dimethylsulfide [Periplasmic Space] + Water [Periplasmic Space] + 2 Hydrogen Ion [Periplasmic Space]; enzyme in Inner Membrane